Glycolysis and Gluconeogenesis
Organism: Caenorhabditis elegans. WikiPathways WP96.
Classified as: glycolysis pathway

Glycolysis is the metabolic pathway that converts glucose C6H12O6, into pyruvate, CH3COCOO- and H+. The free energy released in this process is used to form the ATP and NADH.
Gluconeogenesis is a metabolic pathway that results in the generation of glucose from non-carbohydrate carbon substrates such as pyruvate, lactate, glycerol, glucogenic amino acids, and fatty acids.

Interactions (the order is not curated; it follows the arrows of the diagram):
1. Y110A7A.6 (pfkb-1.1) -| (C50F4.2 (pfk-1.2), Y71H10.1)
2. ATP -| (C50F4.2 (pfk-1.2), Y71H10.1)
3. DHAP <-> Fructose 1,6-bisphosphate (catalysed by (T05D4.1 (aldo-1), F01F1.12 (aldo-2)))
4. DHAP <-> G3P (catalysed by tpi-1)
5. Fructose 1,6-bisphosphate -> Fructose 6-phosphate (catalysed by fbp-1)
6. Fructose 1,6-bisphosphate <-> G3P
7. Fructose 6-phosphate -> Fructose 1,6-bisphosphate (catalysed by (C50F4.2 (pfk-1.2), Y71H10.1))
8. Glucose -> Glucose 6-phosphate (catalysed by (H25P06.1 (hxk-2), F14B4.2 (hxk-1), Y77E11A.1 (hxk-3)))
9. Glucose 6-phosphate -> Glucose
10. Glucose 6-phosphate <-> Fructose 6-phosphate (catalysed by Y87G2A.8 (gpi-1))
11. Glycolysis -> Glycolysis
12. Gluconeogenesis -> Gluconeogenesis
13. 1,3BP-Glycerate <-> G3P (catalysed by (gdp-3, gdp-1, gdp-4, gdp-2))
14. 3P-Glycerate <-> 1,3BP-Glycerate (catalysed by T03F1.3 (pgk-1))
15. 2P-Glycerate <-> 3P-Glycerate (catalysed by F57B10.3 (ipgm-1))
16. PEP <-> 2P-Glycerate (catalysed by T21B10.2 (enol-1))
17. PEP -> Pyruvate (catalysed by (ZK593.1 (pyk-2), F25H5.3 (pyk-1)))
18. Pyruvate -> OOA (catalysed by pyc-1)
19. Pyruvate -> Pyruvate
20. OOA -> PEP (catalysed by (W05G11.6 (pck-1), H04M03.1 (pck-3), R11A5.4 (pck-2)))
21. Pyruvate -> Acetyl CoA (catalysed by PyruvateDH)

Also drawn, without a connecting line: F47B8.10

Genes and proteins (25): pck-1, pck-3, gpi-1, pyk-2, pyc-1, tpi-1, aldo-1, pfk-1.2, pfkb-1.1, fbp-1, pck-2, ipgm-1, enol-1, F47B8.10, gdp-3, gdp-1, gdp-4, aldo-2, pyk-1, hxk-2, pgk-1, hxk-1, Y71H10.1, gdp-2, hxk-3

Metabolites: PEP, Glucose 6-phosphate, Acetyl CoA, Pyruvate, 1,3BP-Glycerate, OOA, Fructose 6-phosphate, Glucose, G3P, DHAP, Fructose 1,6-bisphosphate, ATP, 3P-Glycerate, 2P-Glycerate

Diagram labels: Hexokinase; G6P Transporter; G6P Isomerase; Phosphofructokinase2/ fructose 2,6 bisphosphatase; Phosphofructokinase; F1,6 bisphosphatase; FBP aldolase; Triosephosphate isomerase; G3P Dehydrogenase; Phosphoglyceratekinase; Phosphoglyceratemutase; PEP carboxykinase; Enolase; Pyruvatekinase; Pyruvatecarboxylase; Mitochondrial inner membrane
Notes on components:
- F47B8.10: I did not connect the transporter, as it is not clearly connected in the origal figure. There is no G6-Phosphatase homologue in C. elegans, the exact transport mechanism was unclear in the 2006 reference.
References:
- McElwee JJ et al. (2006) Erratum to"Diapause-associated metabolic traits reiterated in long-lived daf-2 mutants in the nematode Caenorhabditis elegans"[Mech. Ageing Dev. 127 (5) (2006) 458-472]. Mech Ageing Dev. PMID 17216712
- Gao AW et al. (2018) Identification of key pathways and metabolic fingerprints of longevity in C. elegans. Exp Gerontol. PMID 30300667